Possible Homo sapiens genes, matched automatically to the figure's text: EIF2A, ATF4, ATF6, TRAF2

Caption: A broad depiction of the endoplasmic reticulum (ER) stress-driven unfolded protein response (UPR) signaling. See the text for further details on this pathway. S1P or S2P, site-1 or site-2 protease; eIF2α, eukaryotic translation initiation factor 2 alpha; PERK, protein kinase RNA-like ER kinase; ERAD, ER-associated protein degradation; CHOP, C/EBP homologous protein; XBP1, X-box binding protein 1; IRE1, inositol requiring enzyme 1; AP1, activator protein 1; TRAF2, TNF receptor-associated factor 2; ASK1, apoptosis signal-regulating kinase 1; JNK, c-Jun N-terminal kinase; BIM, BCL2-like protein 11; ATF4/6, activating transcription factor 4/6.
Paper: Type I interferons and endoplasmic reticulum stress in health and disease. Jenny Sprooten, et al. Int Rev Cell Mol Biol. 2020;350:63-118. PMC7104985, Fig. 2
Pathway figure: Broad depiction of the endoplasmic reticulum (ER) stress-driven unfolded protein response (UPR) signaling
